# IscR regulon

Organism: Vibrio cholerae O1 biovar eltor str. N16961
Source: RegPrecise 3
Regulator type: Transcription factor
Regulation mode: activator (repressor)
Size: 10 genes in 3 operons
Method: comparative genomics reconstruction; positions are relative to the first gene's start codon

Regulated operons:
- nfuA. Site: ATAACCTATTCTTTTACTCAGGTAT at -30 (score 4.6). Genes: nfuA (VC2720): NfuA Fe-S protein maturation.
- iscR-iscS-iscU-iscA-hscB-hscA-fdx-yfhJ. Sites: ATACCTGACTAAATTAGTCAAATAA at -48 (score 6.9); ATACTTGACCAAAAGAGTCAAGTAT at -23 (score 6.9). Genes: iscR (VC0747): Iron-sulfur cluster regulator IscR; iscS (VC0748): Cysteine desulfurase (EC 2.8.1.7), IscS subfamily; iscU (VC0749): Iron-sulfur cluster assembly scaffold protein IscU; iscA (VC0750): Iron binding protein IscA for iron-sulfur cluster assembly; hscB (VC0751): Chaperone protein HscB; hscA (VC0752): Chaperone protein HscA; fdx (VC0753): ferredoxin, 2Fe-2S type, ISC system; yfhJ (VC0754): putative Fe-S cluster assembly protein.
- erpA. Site: ATACTTGAACGGCCAACTCAGGTAT at -114 (score 5.2). Genes: erpA (VC0627): ErpA, essential respiratory protein A / probable iron binding protein from the HesB_IscA_SufA family.

Biological process: Iron-sulfur cluster biogenesis
Effector: Iron-sulfur cluster redox state
Regulator family: Rrf2
Regulator locus tag: VC0747
Regulog: IscR - Vibrionales
